Caption: Examples of additional complexities in PSTF regulation. (a) PSTF in BGC cross talk. (b) In-cluster and out-of-cluster locations of two PSTFs regulating a single BGC. Purple indicates backbone genes; red indicates positive PSTF genes; grey indicates tailoring genes involved in the SM biosynthetic pathways. The dotted black arrow indicates the process of protein translation by the PSTF gene; the dotted red arrow indicates the positive regulation by the PSTF for all the other biosynthetic genes in the cluster; the solid red arrow indicates positive regulation by the PSTF for the specific gene; the solid grey arrow with an “X” indicates that gliT is not under the regulation of the PSTF GliZ. (a) is based on this figure in reference [].
Paper: Presence, Mode of Action, and Application of Pathway Specific Transcription Factors in Aspergillus Biosynthetic Gene Clusters. Wenjie Wang, et al. Int J Mol Sci. 2021 Aug;22(16):8709. PMC8395729, F4
Pathway figure: Presence, Mode of Action, and Application of Pathway Specific Transcription Factors in Aspergillus Biosynthetic Gene Clusters
